Reaction: H(+) (MNXM1) [side 1] + ADP (MNXM40333) [side 1] + an alcohol group (MNXM491474) [side 1] + phosphate (MNXM9) [side 1] = ATP (MNXM3) [side 1] + an alcohol group (MNXM491474) [side 2] + H2O (WATER) [side 1]
Mass and charge balanced. Transport between compartments.
Compounds:
- H(+) (MNXM1; mnx:PROTON), H, charge 1, SMILES [H+]
- ADP (MNXM40333; chebi:456216), C10H12N5O10P2, charge -3, SMILES NC1=NC=NC2=C1N=CN2[C@@H]1O[C@H](COP(=O)([O-])OP(=O)([O-])[O-])[C@@H](O)[C@H]1O
- an alcohol group (MNXM491474; seedM:cpd22250)
- phosphate (MNXM9; chebi:43474), HO4P, charge -2, SMILES [H]OP(=O)([O-])[O-]
- ATP (MNXM3; chebi:30616), C10H12N5O13P3, charge -4, SMILES NC1=NC=NC2=C1N=CN2[C@@H]1O[C@H](COP(=O)([O-])OP(=O)([O-])OP(=O)([O-])[O-])[C@@H](O)[C@H]1O
- H2O (WATER; mnx:WATER), H2O, charge 0, SMILES [H]O[H]

The same reaction in each source database:
- ModelSEED: H2O [inside] + ATP [inside] + an alcohol group [outside] = ADP [inside] + Phosphate [inside] + H+ [inside] + an alcohol group [inside]

Names: TRANS-RXNAVI-26482.ce

Source identifiers: ModelSEED rxn29530
MetaNetX MNXR178820
